Central Metabolism in Lactiplantibacillus plantarum
Subsystem of Goffin2010_L_plantarum_Metabolism (BioModels MODEL1011090000), a genome-scale metabolic model of Lactiplantibacillus plantarum. It holds 5 reactions and 1 gene.

1. oxidative decarboxylation of acetolacate chemical (ALOX)
   S 2 Acetolactate + H + 0.5 O2 => CO2 + Diacetyl + H2O  (cytosol)

2. R R butanediol dehydrogenase (BTDD_RR), EC 1.1.1.4
   R R 2 3 Butanediol + NAD+ <=> R Acetoin + H + Nicotinamide adenine dinucleotide reduced  (cytosol)

3. Glycolaldehyde dehydrogenase (GCALDD), EC 1.2.1.21
   Glycolaldehyde + H2O + NAD+ => Glycolate + 2 H + Nicotinamide adenine dinucleotide reduced  (cytosol)

4. lactaldehyde dehydrogenase (LCAD), EC 1.2.1.22
   H2O + L Lactaldehyde + NAD+ <=> 2 H + L Lactate + Nicotinamide adenine dinucleotide reduced  (cytosol)

5. transaldolase (TAL), EC 2.2.1.2
   Glyceraldehyde 3 phosphate + Sedoheptulose 7 phosphate <=> D Erythrose 4 phosphate + D Fructose 6 phosphate  (cytosol)
   Genes: lp_3539